EC 3.5.1.25: N-acetylglucosamine-6-phosphate deacetylase (BRENDA) (part 2 of 2)
Reaction: N-acetyl-D-glucosamine 6-phosphate + H2O = D-glucosamine 6-phosphate + acetate

Protein in Candida albicans: studied in [Corner 1986, Gopal 1982, Gopal 1981]; BWP17 [Wendland 2009]
Natural substrates and products in Candida albicans: N-acetyl-D-glucosamine 6-phosphate + H2O -> D-glucosamine 6-phosphate + acetate (enzyme of the N-acetylglucosamine pathway) [Corner 1986, Gopal 1982]; N-acetyl-D-glucosamine 6-phosphate + H2O -> D-glucosamine 6-phosphate + acetate (inducible enzyme, trichodermin and lomofungin inhibit induction of the enzyme) [Gopal 1982]
Substrates and products in Candida albicans: N-acetyl-D-glucosamine 6-phosphate + H2O -> D-glucosamine 6-phosphate + acetate [Corner 1986, Gopal 1982, Gopal 1981, Wendland 2009]
Inhibitors (-) in Candida albicans: acetate (no inhibition) [Gopal 1982]; fructose-6-phosphate (40 mM, 75% inhibition) [Gopal 1982]; glucosamine 6-phosphate (competitive) [Gopal 1982]; UDP-N-acetylglucosamine (10 mM, 35% inhibition) [Gopal 1982]; UTP (7.5 mM, 21% inhibition) [Gopal 1982]
KM in Candida albicans: 1 mM for N-acetyl-D-glucosamine 6-phosphate [Gopal 1981]
Specific activity in Candida albicans: rapid and sensitive assay [Gopal 1981]
Function in Candida albicans: physiological function (the Candida albicans genes encoding GlcNAc permease, GlcNAc kinase, GlcNAc-6-phosphate deacetylase, and glucosamine-6-phosphate deaminase are expressed in Saccharomyces cerevisiae strains to enable the use of GlcNAc as a carbon source. Chitin is the second abundant polysaccharide after cellulose and consists of N-acetylglucosamine moieties, which cannot be used by wild-type Saccharomyces cerevisiae) [Wendland 2009]
Localisation in Candida albicans: cytosol [Gopal 1981]
pH optimum in Candida albicans: 8.5 [Gopal 1982]
pH range in Candida albicans: 7-9.5 (more than 90% of maximal activity below pH 9.5 and above pH 7.0) [Gopal 1982]
Storage in Candida albicans: 4°C, 100 mM Tris/HCl, pH 7.2, stable for 1 week [Gopal 1982]
Cloning in Candida albicans: NAG genes are expressed in Saccharomyces cerevisiae BY strains to study their effect on making novel carbon sources available for Saccharomyces cerevisiae [Wendland 2009]
Names used in Candida albicans: CaNAG2/Dac1 [Wendland 2009]; GlcNAc-6-phosphate deacetylase [Wendland 2009]; NAG2 [Wendland 2009]

Protein in Staphylococcus aureus: studied in [Davies 2019]
Natural substrates and products in Staphylococcus aureus: N-acetyl-D-glucosamine-6-phosphate + H2O -> D-glucosamine 6-phosphate + acetate [Davies 2019]
Substrates and products in Staphylococcus aureus: performance of a coupled assay with NagB (EC 3.5.99.6) resulting in production of fructose 6-phosphate and NH3 [Davies 2019]
Metals and ions in Staphylococcus aureus: Zn2+ (NagA requires two Zn2+ metal ions for activity) [Davies 2019]
Inhibitors (-) in Staphylococcus aureus: EDTA [Davies 2019]
KM in Staphylococcus aureus: Michaelis-Mente kinetics. The initial rate measured for NagA has a significant substrate concentration-dependent lag phase which is not influenced by 1 mM Zn2+ and not pH-dependent [Davies 2019]; 0.16 mM for N-acetyl-D-glucosamine-6-phosphate (pH 8.0, 30°C, recombinant enzyme) [Davies 2019]
kcat in Staphylococcus aureus: 345 s-1 for N-acetyl-D-glucosamine-6-phosphate (pH 8.0, 30°C, recombinant enzyme) [Davies 2019]
kcat/KM in Staphylococcus aureus: 2156.25 mM-1 s-1 for N-acetyl-D-glucosamine-6-phosphate (pH 8.0, 30°C, recombinant enzyme) [Davies 2019]
Function in Staphylococcus aureus: metabolism (N-acetylglucosamine-6-phosphate deacetylase (NagA) and glucosamine-6-phosphate deaminase (NagB) are branch point enzymes that direct amino sugars into different pathways) [Davies 2019]; involvement of both subunits in binding substrate by NagA. NagA requires two Zn2+ metal ions for activity and displays an unusual hysteretic behaviour, which may have a role in regulating flux at this step [Davies 2019]
Subunits in Staphylococcus aureus: dimer (NagA is an asymmetric dimer in solution, analytical ultracentrifugation and small-angle X-ray scattering data) [Davies 2019]; involvement of both subunits in binding substrate [Davies 2019]
Molecular weight in Staphylococcus aureus: 43200 Da (recombinant reduced monomeric enzyme NagA, analytical gel filtration) [Davies 2019]; 86300 Da (about, dimer, sequence calculation) [Davies 2019]; 86700 Da (recombinant dimeric enzyme, analytical gel filtration) [Davies 2019]
pH optimum in Staphylococcus aureus: 8 (assay at) [Davies 2019]
Temperature optimum in Staphylococcus aureus: 30 °C (assay at) [Davies 2019]
Cloning in Staphylococcus aureus: gene nagA, recombinant expression in Escherichia coli strain BL21(DE3) from plasmid pET30DELTASE/nagA [Davies 2019]
Purification in Staphylococcus aureus: recombinant enzyme NagA from Escherichia coli strain BL21(DE3) by anion exchange and hydrophobic interaction chromatography, followed by gel filtration [Davies 2019]
Names used in Staphylococcus aureus: NagA [Davies 2019]

Protein in Listeria monocytogenes: lmo2108 (Q8Y5F6), lmo0956 (Q8Y8E8) (lmo2108 (Q8Y5F6): gene lmo2108; lmo0956 (Q8Y8E8): gene lmo0956) [Popowska 2012]
Natural substrates and products in Listeria monocytogenes: N-acetyl-D-glucosamine 6-phosphate + H2O -> D-glucosamine 6-phosphate + acetate [Popowska 2012]
Function in Listeria monocytogenes: malfunction (mutants deficient in protein Lmo0956 reveal strikingly altered cell morphology, strongly reduced cell wall murein content and decreased sensitivity to cell wall hydrolase, mutanolysin and peptide antibiotic, colistin) [Popowska 2012]; metabolism (gene products of operon 150, consisting of three genes: lmo0956, lmo0957, and lmo0958, are necessary for the cytosolic steps of the amino-sugar-recycling pathway. The reverse reaction to Glc-N-6-P is catalyzed by GlmS) [Popowska 2012]; enzyme structure modeling, overview [Popowska 2012]; physiological function (Lmo0956 protein is required for cell wall peptidoglycan and teichoic acid biosynthesis and is essential for bacterial cell growth, cell division, and sensitivity to cell wall hydrolases and peptide antibiotics. Lmo0956 and Lmo2108 are involved in the deacetylation of muropeptides that have been taken up into the bacterial cell) [Popowska 2012]; physiological function (cytoplasmic de-N-acetylase Lmo0956 is required for cell wall peptidoglycan and teichoic acid biosynthesis and is also essential for bacterial cell growth, cell division, and sensitivity to cell wall hydrolases and peptide antibiotics) [Popowska 2012]
Localisation in Listeria monocytogenes: cytoplasm [Popowska 2012]; cytosol [Popowska 2012]
Variants in Listeria monocytogenes: knockout of gene lmo0956, phenotype, overview [Popowska 2012]; knockout of gene lmo1208, phenotype, overview [Popowska 2012]
Cloning in Listeria monocytogenes: gene lmo0956, genetic organization, phylogenetic analysis [Popowska 2012]; gene lmo2108, genetic organization, phylogenetic analysis [Popowska 2012]
Names used in Listeria monocytogenes: Lmo0956 [Popowska 2012]; Lmo0956 protein (protein with N-acetylglucosamine-6-phosphate de-N-acetylase domain) [Popowska 2012]; Lmo2108 [Popowska 2012]; Lmo2108 protein (protein with N-acetylglucosamine-6-phosphate de-N-acetylase domain) [Popowska 2012]; N-acetylglucosamine-6-P deacetylase [Popowska 2012]; N-acetylglucosamine-6-phosphate de-N-acetylase [Popowska 2012]; NagA [Popowska 2012]

Protein in Rattus norvegicus: studied in [Campbell 1987, Campbell 1990]
Natural substrates and products in Rattus norvegicus: N-acetyl-D-glucosamine 6-phosphate + H2O -> D-glucosamine 6-phosphate + acetate (presence of high deacetylase activity in endothelial cells and Kupffer cells but a virtual lack of activity in hepatocytes, suggests that the major part of the N-acetylglucosamine generated by the catabolism of glycoconjugates in the latter cells is reused in the synthesis of new complex carbohydrate molecules) [Campbell 1990]
Substrates and products in Rattus norvegicus: N-acetyl-D-glucosamine 6-phosphate + H2O -> D-glucosamine 6-phosphate + acetate [Campbell 1987, Campbell 1990]
Metals and ions in Rattus norvegicus: Co2+ (60-150% stimulation at concentrations below 5 mM) [Campbell 1987]
Inhibitors (-) in Rattus norvegicus: Co2+ (above 5 mM) [Campbell 1987]; Cu2+ [Campbell 1987]; glucosamine 6-phosphate [Campbell 1987]; glucose 6-phosphate [Campbell 1987]; Mn2+ [Campbell 1987]; Ni2+ [Campbell 1987]
KM in Rattus norvegicus: 0.3 mM for N-acetyl-D-glucosamine 6-phosphate [Campbell 1987]
Specific activity in Rattus norvegicus: assay method [Campbell 1987]
Source tissue in Rattus norvegicus: liver [Campbell 1987]; hepatocyte (extreme low activity) [Campbell 1990]; Kupffer cell [Campbell 1990]; liver sinusoidal endothelial cell [Campbell 1990]
Molecular weight in Rattus norvegicus: 345000 Da (gel filtration) [Campbell 1987]

Protein in Homo sapiens: studied in [Weidanz 1996, Campbell 1990]
Natural substrates and products in Homo sapiens: N-acetyl-D-glucosamine 6-phosphate + H2O -> D-glucosamine 6-phosphate + acetate (pathway of N-acetylglucosamine metabolism) [Weidanz 1996]; N-acetyl-D-glucosamine 6-phosphate + H2O -> D-glucosamine 6-phosphate + acetate [Campbell 1990]
Substrates and products in Homo sapiens: N-acetyl-D-glucosamine 6-phosphate + H2O -> D-glucosamine 6-phosphate + acetate [Weidanz 1996]
Metals and ions in Homo sapiens: Co2+ (restores activity after treatment with EDTA and stimulates above the control value) [Weidanz 1996]
Inhibitors (-) in Homo sapiens: EDTA (some reversal by MgCl2, CoCl2 restores activity and stimulates above the control value) [Weidanz 1996]; fructose 1,6-diphosphate (72% inhibition at 0.2 mM and 90% inhibition at 0.7 mM) [Weidanz 1996]; fructose-6-phosphate (20% inhibition at 0.3 mM, 30% inhibition at 0.9 mM) [Weidanz 1996]; glucosamine 6-phosphate (87% inhibition at 0.4 mM, 95% inhibition at 1.2 mM) [Weidanz 1996]; glucose 6-phosphate (55% inhibition at 0.35 mM, 80% inhibition at 1.1 mM) [Weidanz 1996]
KM in Homo sapiens: 0.029 mM for N-acetylglucosamine 6-phosphate [Weidanz 1996]
Source tissue in Homo sapiens: erythrocyte [Weidanz 1996]; skin fibroblast [Campbell 1990]
pH optimum in Homo sapiens: 7.5 [Weidanz 1996]
Storage in Homo sapiens: 4°C, 10 mM Tris-HCl, pH 7.5, 25% glycerol, 2 mM CHAPS, stable for at least 2 months [Weidanz 1996]

Protein in Streptococcus pneumoniae: nagA (Q8DN83) [Choi 2013]
Localisation in Streptococcus pneumoniae: cytosol [Choi 2013]; extracellular [Choi 2013]
Post-translational modification in Streptococcus pneumoniae: the enzyme does not undergo posttranslational modification [Choi 2013]
Subunits in Streptococcus pneumoniae: x * 41670, sequence calculation, x * 45498, recombinant His-tagged enzyme, mass spectrometry [Choi 2013]; the enzyme contains four internal disulfide bonds, Cys246, Cys256, Cys274, and Cys350 that may contribute to the formation of six internal disulfide bridges. Tryptic peptide mapping of the enzyme, overview [Choi 2013]
Molecular weight in Streptococcus pneumoniae: 41670 Da (x * 41670, sequence calculation, x * 45498, recombinant His-tagged enzyme, mass spectrometry) [Choi 2013]; 45498 Da (x * 41670, sequence calculation, x * 45498, recombinant His-tagged enzyme, mass spectrometry) [Choi 2013]
Cloning in Streptococcus pneumoniae: recombinant expression of N-terminally His-tagged enzyme in Escherichia coli strain C43(DE3) [Choi 2013]
Purification in Streptococcus pneumoniae: recombinant His-tagged enzyme from Escherichia coli strain C43(DE3) by nickel affinity chromatography and dialysis [Choi 2013]
Application in Streptococcus pneumoniae: diagnostics (the enzyme has potential as a diagnostic marker for Streptococcus pneumoniae because of its high immunogenicity and immunospecificity) [Choi 2013]
Names used in Streptococcus pneumoniae: NagA [Choi 2013]

Protein in Thermotoga maritima: studied in [Hall 2007b]
Natural substrates and products in Thermotoga maritima: N-acetyl-D-glucosamine-6-phosphate + H2O -> D-glucosamine 6-phosphate + acetate [Hall 2007b]
Metals and ions in Thermotoga maritima: Zn (binding to the active site, one cation per subunit) [Hall 2007b]
KM in Thermotoga maritima: 0.04 mM for N-acetyl-D-glucosamine 6-phosphate [Hall 2007b]
kcat in Thermotoga maritima: 110 s-1 for N-acetyl-D-glucosamine 6-phosphate [Hall 2007b]
Subunits in Thermotoga maritima: homotetramer (determined by gel filtration chromatography, SAXS and analytical ultracentrifugation, dimer of dimers) [Hall 2007b]
Cloning in Thermotoga maritima: expression in Escherichia coli [Hall 2007b]
Purification in Thermotoga maritima: size exclusion column and anion exchange column [Hall 2007b]
Names used in Thermotoga maritima: N-acetyl-D-glucosamine-6-phosphate deacetylase [Hall 2007b]

Protein in Komagataeibacter xylinus: D2KKE6 (formally known as Acetobacter xylinum) [Yadav 2011]
Substrates and products in Komagataeibacter xylinus: N-acetyl-D-glucosamine 6-phosphate + H2O -> D-glucosamine 6-phosphate + acetate [Yadav 2011]
Function in Komagataeibacter xylinus: malfunction (UDP-N-acetylglucosamine synthesis and bacterial growth (due to lack of N-acetylglucosamine utilization) is completely inhibited in N-acetylglucosamine 6-phosphate deacetylase disruption mutants) [Yadav 2011]; physiological function (the enzyme plays an essential role for N-acetylglucosamine assimilation by Gluconacetobacter xylinus thus is required for the growth and survival for the bacterium in presence of N-acetylglucosamine as carbon source) [Yadav 2011]
Cloning in Komagataeibacter xylinus: expressed in Escherichia coli Top10 cells [Yadav 2011]
Names used in Komagataeibacter xylinus: N-acetylglucosamine 6-phosphate deacetylase [Yadav 2011]; NagA [Yadav 2011]

Protein in Bacillus subtilis: studied in [White 1975, Vincent 2004]
Reaction and mechanism in Bacillus subtilis: N-acetyl-D-glucosamine 6-phosphate + H2O = D-glucosamine 6-phosphate + acetate (mechanism) [Vincent 2004]
Substrates and products in Bacillus subtilis: N-acetyl-D-glucosamine 6-phosphate + H2O -> D-glucosamine 6-phosphate + acetate [White 1975]
Subunits in Bacillus subtilis: dimer (crystallization data) [Vincent 2004]

Protein in Vibrio cholerae serotype O1 Non-O1: Non-O1 [Yamano 1996]
Substrates and products in Vibrio cholerae serotype O1 Non-O1: N-acetyl-D-glucosamine 6-phosphate + H2O -> D-glucosamine 6-phosphate + acetate [Yamano 1996]; N-acetyl-D-glucosamine 6-sulfate + H2O -> D-glucosamine 6-sulfate + acetate [Yamano 1996]; N-acetylglucosamine + H2O -> D-glucosamine + acetate [Yamano 1996]

Protein in Mycoplasmopsis synoviae: studied in [May 2008]
Names used in Mycoplasmopsis synoviae: N-acetylglucosamine-6-phosphate deacetylase [May 2008]; NagA [May 2008]
Organism in Mycoplasmopsis synoviae: several strains [May 2008]

Protein in Bos taurus: studied in [White 1975]
Substrates and products in Bos taurus: N-acetyl-D-glucosamine 6-phosphate + H2O -> D-glucosamine 6-phosphate + acetate [White 1975]
Source tissue in Bos taurus: parotid gland [White 1975]

Protein in Escherichia coli overproducing: overproducing strain [Souza 1997]
Substrates and products in Escherichia coli overproducing: D-glucosamine 6-phosphate + acetate <=> N-acetyl-D-glucosamine 6-phosphate + H2O [Souza 1997]; N-acetyl-D-glucosamine 6-phosphate + H2O <=> D-glucosamine 6-phosphate + acetate [Souza 1997]

Protein in Plasmodium falciparum: studied in [Weidanz 1996]
Natural substrates and products in Plasmodium falciparum: N-acetyl-D-glucosamine 6-phosphate + H2O -> D-glucosamine 6-phosphate + acetate (pathway of N-acetylglucosamine metabolism) [Weidanz 1996]
Substrates and products in Plasmodium falciparum: N-acetyl-D-glucosamine 6-phosphate + H2O -> D-glucosamine 6-phosphate + acetate [Weidanz 1996]

Protein in Staphylococcus aureus USA300_TCH1516: studied in [Davies 2019]
Natural substrates and products in Staphylococcus aureus USA300_TCH1516: N-acetyl-D-glucosamine-6-phosphate + H2O -> D-glucosamine 6-phosphate + acetate [Davies 2019]
Substrates and products in Staphylococcus aureus USA300_TCH1516: performance of a coupled assay with NagB (EC 3.5.99.6) resulting in production of fructose 6-phosphate and NH3 [Davies 2019]

Protein in Bifidobacterium bifidum: var. pennsylvanicus [White 1975]
Substrates and products in Bifidobacterium bifidum: N-acetyl-D-glucosamine 6-phosphate + H2O -> D-glucosamine 6-phosphate + acetate [White 1975]

Protein in Komagataeibacter xylinus 10245: D2KKE6 (formally known as Acetobacter xylinum) [Yadav 2011]
Substrates and products in Komagataeibacter xylinus 10245: N-acetyl-D-glucosamine 6-phosphate + H2O -> D-glucosamine 6-phosphate + acetate [Yadav 2011]

Substrates and products in Candida albicans BWP17: N-acetyl-D-glucosamine 6-phosphate + H2O -> D-glucosamine 6-phosphate + acetate [Wendland 2009]

Substrates and products in Escherichia coli JW0662: N-acetyl-D-glucosamine 6-phosphate + H2O -> D-glucosamine 6-phosphate + acetate [Plumbridge 2009]

Protein in Streptococcus pneumoniae BAA-255: nagA (Q8DN83) [Choi 2013]

References:
[Campbell 1987] Campbell, P.; Laurent, T.C.; Roden, L. Assay and properties of N-acetylglucosamine-6-phosphate deacetylase from rat liver (1987), Anal. Biochem., 166, 134-141.
[Corner 1986] Corner, B.E.; Poulter, R.T.M.; Shepherd, M.G.; Sullivan, P.A. A Candida albicans mutant impaired in the utilization of N-acetylglucosamine (1986), J. Gen. Microbiol., 132, 15-19.
[Gopal 1982] Gopal, P.; Sullivan, P.A.; Shepherd, M.G. Enzymes of N-acetylglucosamine metabolism during germ-tube formation in Candida albicans (1982), J. Gen. Microbiol., 128, 2319-2326.
[Gopal 1981] Gopal, P.K.; Sullivan, P.A.; Shepherd, M.G. A rapid and sensitive assay for N-acetylglucosamine-6-phosphate deacetylase (1981), Anal. Biochem., 115, 30-33.
[White 1975] White, R.J.; Pasternak, C.A. N-Acetylglucosamine-6-phosphate deacetylase and glucosamine-6-phosphate deaminase from Escherichia coli (1975), Methods Enzymol., 41, 497-502.
[Yamano 1996] Yamano, N.; Matsushita, Y.; Kamada, K.; Fujishima, S.; Arita, M. Purification and characterization of N-acetylglucosamine 6-phosphate deacetylase with activity against N-acetylglucosamine from Vibrio cholera Non-O1 (1996), Biosci. Biotechnol. Biochem., 60, 1320-1323.
[Souza 1997] Souza, J.M.; Plumbridge, J.A.; Calcagno, M.L. N-Acetylglucosamine-6-phosphate deacetylase from Escherichia coli: purification and molecular and kinetic characterization (1997), Arch. Biochem. Biophys., 340, 338-346.
[Weidanz 1996] Weidanz, J.A.; Campbell, P.; Moore, D.; deLucas, L.J.; Roden, L.; Thompson, J.N.; Vezza, P. N-Acetylglucosamine kinase and N-acetylglucosamine 6-phosphate deacetylase in normal human erythrocytes and Plasmodium falciparum (1996), Br. J. Haematol., 95, 645-653.
[Campbell 1990] Campbell, P.; Thompson, J.N.; Fraser, J.R.; Laurent, T.C.; Pertoft, H.; Roden, L. N-Acetylglucosamine-6-phosphate deacetylase in hepatocytes, Kupffer cells and sinusoidal endothelial cells from rat liver (1990), Hepatology, 11, 199-204.
[Vincent 2004] Vincent, F.; Yates, D.; Garman, E.; Davies, G.J.; Brannigan, J.A. The three-dimensional structure of the N-acetylglucosamine-6-phosphate deacetylase, NagA, from Bacillus subtilis: a member of the urease superfamily (2004), J. Biol. Chem., 279, 2809-2816.
[Hall 2007b] Hall, R.S.; Brown, S.; Fedorov, A.A.; Fedorov, E.V.; Xu, C.; Babbitt, P.C.; Almo, S.C.; Raushel, F.M. Structural diversity within the mononuclear and binuclear active sites of N-acetyl-D-glucosamine-6-phosphate deacetylase (2007), Biochemistry, 46, 7953-7962.
[May 2008] May, M.; Brown, D.R. Genetic variation in sialidase and linkage to N-acetylneuraminate catabolism in Mycoplasma synoviae (2008), Microb. Pathog., 45, 38-44.
[Wendland 2009] Wendland, J.; Schaub, Y.; Walther, A. N-Acetylglucosamine utilization by Saccharomyces cerevisiae based on expression of Candida albicans NAG genes (2009), Appl. Environ. Microbiol., 75, 5840-5845.
[Plumbridge 2009] Plumbridge, J. An alternative route for recycling of N-acetylglucosamine from peptidoglycan involves the N-acetylglucosamine phosphotransferase system in Escherichia coli (2009), J. Bacteriol., 191, 5641-5647.
[Popowska 2012] Popowska, M.; Osinska, M.; Rzeczkowska, M. N-acetylglucosamine-6-phosphate deacetylase (NagA) of Listeria monocytogenes EGD, an essential enzyme for the metabolism and recycling of amino sugars (2012), Arch. Microbiol., 194, 255-268.
[Yadav 2011] Yadav, V.; Panilaitis, B.; Shi, H.; Numuta, K.; Lee, K.; Kaplan, D.L. N-acetylglucosamine 6-phosphate deacetylase (nagA) is required for N-acetyl glucosamine assimilation in Gluconacetobacter xylinus (2011), PLoS ONE, 6, e18099.
[Choi 2013] Choi, C.W.; An, H.Y.; Lee, Y.J.; Lee, Y.G.; Yun, S.H.; Park, E.C.; Hong, Y.; Kim, G.H.; Park, J.E.; Baek, S.J.; Kim, H.S.; Kim, S.I. Characterization of Streptococcus pneumoniae N-acetylglucosamine-6-phosphate deacetylase as a novel diagnostic marker (2013), J. Microbiol., 51, 659-664.
[Davies 2019] Davies, J.S.; Coombes, D.; Horne, C.R.; Pearce, F.G.; Friemann, R.; North, R.A.; Dobson, R.C.J. Functional and solution structure studies of amino sugar deacetylase and deaminase enzymes from Staphylococcus aureus (2019), FEBS Lett., 593, 52-66 .